Rhoa/ROCK pathway in ischemic stroke (created with BioRender
Rhoa/ROCK, mTOR and Secretome-Based Treatments for Ischemic Stroke: New Perspectives. Elena Anca Pinoșanu, et al. Curr Issues Mol Biol. 2024 Apr;46(4). PMC11049286, F2

Overview of Rhoa/ROCK pathway in ischemic stroke (created with BioRender.com (accessed on 10 March 2024)). GEF, guanine nucleotide exchange factors; GAP, GTPase-activating proteins

Possible Homo sapiens genes, matched automatically to the figure's text: RHO, RHOD, RHOA, RHOB, RHOC, ARHGEF2, SLC2A4RG, RASA1, RGS6, ROCK1, ROCK2
